N-(octanoyl)-sphing-4-enine-1-phosphate + H2O = N-octanoylsphing-4-enine + phosphate
Rhea reaction RHEA:62040

Left side:
- N-(octanoyl)-sphing-4-enine-1-phosphate [N-octanoylsphingosine 1-phosphate(2−)]: CHEBI:85376; formula C26H50NO6P, charge -2; SMILES CCCCCCCCCCCCC/C=C/[C@@H](O)[C@H](COP(=O)([O-])[O-])NC(=O)CCCCCCC
- H2O [water]: CHEBI:15377; formula H2O, charge 0; SMILES O
Right side:
- N-octanoylsphing-4-enine [N-octanoylsphingosine]: CHEBI:45815; formula C26H51NO3, charge 0; SMILES CCCCCCCCCCCCC/C=C/[C@@H](O)[C@H](CO)NC(=O)CCCCCCC
- phosphate [hydrogenphosphate]: CHEBI:43474; formula HO4P, charge -2; SMILES O=P([O-])([O-])O
Reaction SMILES (left to right): CCCCCCCCCCCCC/C=C/[C@@H](O)[C@H](COP(=O)([O-])[O-])NC(=O)CCCCCCC.[H]O[H]>>CCCCCCCCCCCCC/C=C/[C@@H](O)[C@H](CO)NC(=O)CCCCCCC.O=P([O-])([O-])O
Status: approved, chemically balanced.
Gene Ontology function: GO:0106235 ceramide-1-phosphate phosphatase activity
Specific form of: an N-acylsphing-4-enine 1-phosphate + H2O = an N-acylsphing-4-enine + phosphate (RHEA:33743)

Enzymes curated in Swiss-Prot (13 proteins, 6 organisms):
- Homo sapiens (Human): PLPP1, Phospholipid phosphatase 1 (O14494; physiological direction left-to-right; experimental; PMID:9705349); PLPP3, Phospholipid phosphatase 3 (O14495; physiological direction left-to-right; experimental; PMID:9705349); PLPP2, Phospholipid phosphatase 2 (O43688; physiological direction left-to-right; experimental; PMID:9705349)
- Bos taurus (Bovine): PLPP2, Phospholipid phosphatase 2 (Q2HJ61; physiological direction left-to-right; by similarity); PLPP3, Phospholipid phosphatase 3 (Q3SZE3; physiological direction left-to-right; by similarity)
- Cavia porcellus (Guinea pig): PLPP1, Phospholipid phosphatase 1 (O88956; physiological direction left-to-right; by similarity)
- Mus musculus (Mouse): Plpp1, Phospholipid phosphatase 1 (Q61469; physiological direction left-to-right; by similarity); Plpp3, Phospholipid phosphatase 3 (Q99JY8; physiological direction left-to-right; by similarity); Plpp2, Phospholipid phosphatase 2 (Q9DAX2; physiological direction left-to-right; by similarity)
- Rattus norvegicus (Rat): Plpp1, Phospholipid phosphatase 1 (O08564; physiological direction left-to-right; by similarity); Plpp3, Phospholipid phosphatase 3 (P97544; physiological direction left-to-right; by similarity); Plpp2, Phospholipid phosphatase 2 (Q8K593; physiological direction left-to-right; by similarity)
- Sus scrofa (Pig): PLPP1, Phospholipid phosphatase 1 (P60588; physiological direction left-to-right; by similarity)

Literature: PMID:10359651, PMID:9705349
